Class: ligand-gated ion channel

Ligands:
TBPS (channel blocker, non-selective; human)
picrotoxin (channel blocker, non-selective; human)

Target: GABAA receptor ε subunit
Family: GABAA receptors
Genes: human GABRE; mouse Gabre; rat Gabre